Resveratrol (part 16 of 38)
Homo sapiens, Comparative Toxicogenomics Database, MeSH D000077185

- Resveratrol inhibits the reaction [IRS2 gene mutant form inhibits the reaction [INS protein results in increased phosphorylation of IRS1 protein]] (PMID 25808216)
- Resveratrol inhibits the reaction [Streptozocin inhibits the reaction [INS protein results in increased phosphorylation of INSR protein]] (PMID 25808216)
- Resveratrol promotes the reaction [Glucose results in increased secretion of INS protein] (PMID 21163946)
- SIRT1 protein affects the reaction [Resveratrol inhibits the reaction [Glucose inhibits the reaction [INS protein results in increased secretion of Nitric Oxide]]] (PMID 20960276)
- SIRT1 protein inhibits the reaction [Resveratrol promotes the reaction [Glucose results in increased secretion of INS protein]] (PMID 21163946)
- [Coumestrol co-treated with Resveratrol] results in increased expression of INSIG1 mRNA (PMID 19167446)
- [Plant Extracts co-treated with Resveratrol] results in decreased expression of INSM1 mRNA (PMID 23557933)
- [Plant Extracts co-treated with Resveratrol] results in decreased expression of INSM2 mRNA (PMID 23557933)
- Resveratrol inhibits the reaction [Pyruvaldehyde results in decreased phosphorylation of INSR protein] (PMID 22917016)
- [Plant Extracts co-treated with Resveratrol] results in decreased expression of INSRR mRNA (PMID 23557933)
- [Plant Extracts co-treated with Resveratrol] results in decreased expression of INSYN2A mRNA (PMID 23557933)
- [Plant Extracts co-treated with Resveratrol] results in increased expression of INTS10 mRNA (PMID 23557933)
- [Plant Extracts co-treated with Resveratrol] results in increased expression of INTS13 mRNA (PMID 23557933)
- [Plant Extracts co-treated with Resveratrol] results in increased expression of INTS14 mRNA (PMID 23557933)
- [Plant Extracts co-treated with Resveratrol] results in increased expression of INTS2 mRNA (PMID 23557933)
- [Plant Extracts co-treated with Resveratrol] results in decreased expression of INTS3 mRNA (PMID 23557933)
- [Plant Extracts co-treated with Resveratrol] results in increased expression of INTS6L mRNA (PMID 23557933)
- [Coumestrol co-treated with Resveratrol] results in increased expression of INTS7 mRNA (PMID 19167446)
- [Plant Extracts co-treated with Resveratrol] results in increased expression of IPO11 mRNA (PMID 23557933)
- [Plant Extracts co-treated with Resveratrol] results in increased expression of IPO7 mRNA (PMID 23557933)
- [Plant Extracts co-treated with Resveratrol] results in increased expression of IPO8 mRNA (PMID 23557933)
- [Coumestrol co-treated with Resveratrol] results in increased expression of IPO9 mRNA (PMID 19167446)
- [Plant Extracts co-treated with Resveratrol] results in increased expression of IPO9 mRNA (PMID 23557933)
- [Plant Extracts co-treated with Resveratrol] results in increased expression of IPP mRNA (PMID 23557933)
- [Plant Extracts co-treated with Resveratrol] results in increased expression of IQCB1 mRNA (PMID 23557933)
- [Coumestrol co-treated with Resveratrol] results in decreased expression of IQCK mRNA (PMID 19167446)
- [Plant Extracts co-treated with Resveratrol] results in decreased expression of IQGAP3 mRNA (PMID 23557933)
- [Plant Extracts co-treated with Resveratrol] results in decreased expression of IQSEC3 mRNA (PMID 23557933)
- [Plant Extracts co-treated with Resveratrol] results in increased expression of IRAG2 mRNA (PMID 23557933)
- Resveratrol inhibits the reaction [Oxygen deficiency results in increased expression of IRAK1 mRNA] (PMID 23452621)
- Resveratrol inhibits the reaction [Oxygen deficiency results in increased expression of IRAK2 mRNA] (PMID 23452621)
- [Plant Extracts co-treated with Resveratrol] results in increased expression of IREB2 mRNA (PMID 23557933)
- [Plant Extracts co-treated with Resveratrol] results in decreased expression of IRF2BP1 mRNA (PMID 23557933)
- [Coumestrol co-treated with Resveratrol] results in decreased expression of IRF2BP2 mRNA (PMID 19167446)
- [Lipopolysaccharides co-treated with Resveratrol] results in increased expression of IRF2BPL mRNA (PMID 26667767)
- [Coumestrol co-treated with Resveratrol] results in decreased expression of IRF6 mRNA (PMID 19167446)
- [Coumestrol co-treated with Resveratrol] results in decreased expression of IRF9 mRNA (PMID 19167446)
- [Plant Extracts co-treated with Resveratrol] results in increased expression of IRF9 mRNA (PMID 23557933)
- Resveratrol inhibits the reaction [bisphenol A results in increased expression of IRS1 protein modified form] (PMID 23810794)
- Resveratrol inhibits the reaction [Estradiol results in increased expression of IRS1 protein modified form] (PMID 23810794)
- Resveratrol results in decreased activity of [IRS1 protein binds to PIK3R1 protein] (PMID 17550345)
- [Plant Extracts co-treated with Resveratrol] results in decreased expression of IRX1 mRNA (PMID 23557933)
- [Plant Extracts co-treated with Resveratrol] results in decreased expression of IRX3 mRNA (PMID 23557933)
- [Plant Extracts co-treated with Resveratrol] results in decreased expression of IRX5 mRNA (PMID 23557933)
- [Plant Extracts co-treated with Resveratrol] results in decreased expression of ISM2 mRNA (PMID 23557933)
- [Plant Extracts co-treated with Resveratrol] results in decreased expression of ISOC2 mRNA (PMID 23557933)
- [Plant Extracts co-treated with Resveratrol] results in increased expression of ISY1 mRNA (PMID 23557933)
- [Plant Extracts co-treated with Resveratrol] results in increased expression of ITFG2 mRNA (PMID 23557933)
- Resveratrol inhibits the reaction [[Estradiol co-treated with Progesterone] results in increased expression of ITGA1 protein] (PMID 11507064)
- Resveratrol inhibits the reaction [PGR protein affects the reaction [[Estradiol co-treated with Progesterone] results in increased expression of ITGA1]] (PMID 11507064)
- [Coumestrol co-treated with Resveratrol] results in decreased expression of ITGA2 mRNA (PMID 19167446)
- Resveratrol inhibits the reaction [ITGA2B protein binds to ITGB3 protein] (PMID 26482867)
- [Plant Extracts co-treated with Resveratrol] results in increased expression of ITGA4 mRNA (PMID 23557933)
- arginyl-glycyl-aspartic acid inhibits the reaction [Resveratrol binds to [ITGA5 protein binds to ITGB3 protein]] (PMID 16790523)
- [ITGA5 protein binds to ITGB3 protein] promotes the reaction [Resveratrol results in increased phosphorylation of MAPK1 protein] (PMID 16790523)
- [ITGA5 protein binds to ITGB3 protein] promotes the reaction [Resveratrol results in increased phosphorylation of MAPK3 protein] (PMID 16790523)
- [ITGA5 protein binds to ITGB3 protein] promotes the reaction [Resveratrol results in increased phosphorylation of TP53 protein] (PMID 16790523)
- Resveratrol binds to [ITGA5 protein binds to ITGB3 protein] (PMID 16790523)
- Resveratrol analog inhibits the reaction [Calcimycin results in increased expression of ITGAM protein] (PMID 18776917)
- [Plant Extracts co-treated with Resveratrol] results in increased expression of ITGAV mRNA (PMID 23557933)
- Resveratrol promotes the reaction [[ITGAV protein binds to ITGB3 protein] which affects the localization of PTK2 protein] (PMID 21467134)
- Resveratrol promotes the reaction [[ITGAV protein binds to ITGB3 protein] which affects the localization of SOS1 protein] (PMID 21467134)
- Resveratrol analog inhibits the reaction [formylmethionyl-leucyl-phenylalanine methyl ester results in increased expression of ITGB2 protein] (PMID 9605577)
- [Coumestrol co-treated with Resveratrol] results in increased expression of ITGB3BP mRNA (PMID 19167446)
- [Plant Extracts co-treated with Resveratrol] results in decreased expression of ITGBL1 mRNA (PMID 23557933)
- [Plant Extracts co-treated with Resveratrol] results in decreased expression of ITIH3 mRNA (PMID 23557933)
- [Plant Extracts co-treated with Resveratrol] results in decreased expression of ITIH5 mRNA (PMID 23557933)
- [Plant Extracts co-treated with Resveratrol] results in decreased expression of ITIH6 mRNA (PMID 23557933)
- [Plant Extracts co-treated with Resveratrol] results in increased expression of ITPA mRNA (PMID 23557933)
- [Coumestrol co-treated with Resveratrol] results in decreased expression of ITPR1 mRNA (PMID 19167446)
- [Plant Extracts co-treated with Resveratrol] results in increased expression of ITPR1 mRNA (PMID 23557933)
- [Plant Extracts co-treated with Resveratrol] results in increased expression of ITPR2 mRNA (PMID 23557933)
- [Plant Extracts co-treated with Resveratrol] results in increased expression of ITSN2 mRNA (PMID 23557933)
- [Plant Extracts co-treated with Resveratrol] results in increased expression of IVD mRNA (PMID 23557933)
- [Plant Extracts co-treated with Resveratrol] results in increased expression of IVNS1ABP mRNA (PMID 23557933)
- [Plant Extracts co-treated with Resveratrol] results in increased expression of IWS1 mRNA (PMID 23557933)
- [Plant Extracts co-treated with Resveratrol] results in decreased expression of IYD mRNA (PMID 23557933)
- [Plant Extracts co-treated with Resveratrol] results in decreased expression of IZUMO1R mRNA (PMID 23557933)
- [Plant Extracts co-treated with Resveratrol] results in decreased expression of IZUMO4 mRNA (PMID 23557933)
- [Plant Extracts co-treated with Resveratrol] results in increased expression of JADE1 mRNA (PMID 23557933)
- [Plant Extracts co-treated with Resveratrol] results in increased expression of JAK2 mRNA (PMID 23557933)
- Resveratrol inhibits the reaction [Lipopolysaccharides results in increased phosphorylation of JAK2 protein] (PMID 38437956)
- [Plant Extracts co-treated with Resveratrol] results in increased expression of JKAMP mRNA (PMID 23557933)
- [Plant Extracts co-treated with Resveratrol] results in decreased expression of JMJD1C mRNA (PMID 23557933)
- [Plant Extracts co-treated with Resveratrol] results in decreased expression of JPH3 mRNA (PMID 23557933)
- [Plant Extracts co-treated with Resveratrol] results in decreased expression of JSRP1 mRNA (PMID 23557933)
- 2-(2-amino-3-methoxyphenyl)-4H-1-benzopyran-4-one inhibits the reaction [Resveratrol results in increased expression of JUN mRNA] (PMID 11889192)
- 6-chloro-2,3,4,9-tetrahydro-1H-carbazole-1-carboxamide inhibits the reaction [Resveratrol promotes the reaction [JUN protein binds to REST promoter]] (PMID 26307266)
- 6-chloro-2,3,4,9-tetrahydro-1H-carbazole-1-carboxamide inhibits the reaction [Resveratrol results in increased expression of JUN mRNA] (PMID 26307266)
- 6-chloro-2,3,4,9-tetrahydro-1H-carbazole-1-carboxamide inhibits the reaction [Resveratrol results in increased expression of JUN protein modified form] (PMID 26307266)
- [Coumestrol co-treated with Resveratrol] results in decreased expression of JUN mRNA (PMID 19167446)
- JUN protein promotes the reaction [Resveratrol results in decreased expression of REST mRNA] (PMID 26307266)
- JUN protein promotes the reaction [Resveratrol results in decreased expression of REST protein] (PMID 26307266)
- Resveratrol analog inhibits the reaction [Hydrogen Peroxide results in increased phosphorylation of and results in increased activity of JUN protein] (PMID 19038233)
- Resveratrol inhibits the reaction [[Adenosine Triphosphate co-treated with Lipopolysaccharides] results in increased expression of JUN protein] (PMID 24149798)
- Resveratrol inhibits the reaction [Oxygen deficiency results in increased expression of JUN mRNA] (PMID 23452621)
- Resveratrol promotes the reaction [JUN protein binds to PTGS2 promoter] (PMID 16928824)
- Resveratrol promotes the reaction [JUN protein modified form binds to REST promoter] (PMID 26307266)
- Resveratrol results in increased expression of and results in increased activity of JUN protein (PMID 16928824)
- Resveratrol results in increased phosphorylation of and results in increased activity of JUN protein (PMID 18222423)
- [Coumestrol co-treated with Resveratrol] results in decreased expression of JUNB mRNA (PMID 19167446)
- [Plant Extracts co-treated with Resveratrol] results in decreased expression of JUND mRNA (PMID 23557933)
- [Coumestrol co-treated with Resveratrol] results in decreased expression of JUP mRNA (PMID 19167446)
- [Coumestrol co-treated with Resveratrol] results in decreased expression of KAT2B mRNA (PMID 19167446)
- [Coumestrol co-treated with Resveratrol] results in increased expression of KATNAL1 mRNA (PMID 19167446)
- [Plant Extracts co-treated with Resveratrol] results in increased expression of KATNBL1 mRNA (PMID 23557933)
- [Plant Extracts co-treated with Resveratrol] results in increased expression of KATNIP mRNA (PMID 23557933)
- [Plant Extracts co-treated with Resveratrol] results in decreased expression of KAZALD1 mRNA (PMID 23557933)
- [Plant Extracts co-treated with Resveratrol] results in decreased expression of KBTBD11 mRNA (PMID 23557933)
- [Plant Extracts co-treated with Resveratrol] results in increased expression of KBTBD2 mRNA (PMID 23557933)
- [Plant Extracts co-treated with Resveratrol] results in increased expression of KCMF1 mRNA (PMID 23557933)
- [Plant Extracts co-treated with Resveratrol] results in decreased expression of KCNA1 mRNA (PMID 23557933)
- [Plant Extracts co-treated with Resveratrol] results in decreased expression of KCNA10 mRNA (PMID 23557933)
- [Plant Extracts co-treated with Resveratrol] results in decreased expression of KCNC1 mRNA (PMID 23557933)
- [Plant Extracts co-treated with Resveratrol] results in decreased expression of KCNC4 mRNA (PMID 23557933)
- [Plant Extracts co-treated with Resveratrol] results in decreased expression of KCNE5 mRNA (PMID 23557933)
- [Plant Extracts co-treated with Resveratrol] results in decreased expression of KCNF1 mRNA (PMID 23557933)
- [Plant Extracts co-treated with Resveratrol] results in decreased expression of KCNG2 mRNA (PMID 23557933)
- [Plant Extracts co-treated with Resveratrol] results in decreased expression of KCNG4 mRNA (PMID 23557933)
- Resveratrol inhibits the reaction [Arsenic Trioxide results in decreased activity of KCNH2 protein] (PMID 25107562)
- [Plant Extracts co-treated with Resveratrol] results in decreased expression of KCNH4 mRNA (PMID 23557933)
- [Plant Extracts co-treated with Resveratrol] results in decreased expression of KCNIP3 mRNA (PMID 23557933)
- Resveratrol inhibits the reaction [[SOD1 protein mutant form results in increased susceptibility to Thimerosal] which results in increased acetylation of and results in increased ubiquitination of KCNIP3 protein] (PMID 30503815)
- Resveratrol inhibits the reaction [[SOD1 protein results in increased susceptibility to Thimerosal] which results in decreased expression of KCNIP3 protein] (PMID 30503815)
- SIRT1 protein affects the reaction [Resveratrol inhibits the reaction [[SOD1 protein results in increased susceptibility to Thimerosal] which results in decreased expression of KCNIP3 protein]] (PMID 30503815)
- [Plant Extracts co-treated with Resveratrol] results in decreased expression of KCNJ10 mRNA (PMID 23557933)
- [Plant Extracts co-treated with Resveratrol] results in decreased expression of KCNJ14 mRNA (PMID 23557933)
- [Plant Extracts co-treated with Resveratrol] results in decreased expression of KCNJ4 mRNA (PMID 23557933)
- [Plant Extracts co-treated with Resveratrol] results in decreased expression of KCNJ5 mRNA (PMID 23557933)
- [Plant Extracts co-treated with Resveratrol] results in decreased expression of KCNJ9 mRNA (PMID 23557933)
- [Plant Extracts co-treated with Resveratrol] results in decreased expression of KCNK12 mRNA (PMID 23557933)
- [Plant Extracts co-treated with Resveratrol] results in decreased expression of KCNK16 mRNA (PMID 23557933)
- [Plant Extracts co-treated with Resveratrol] results in decreased expression of KCNK2 mRNA (PMID 23557933)
- [Plant Extracts co-treated with Resveratrol] results in decreased expression of KCNK4 mRNA (PMID 23557933)
- [Plant Extracts co-treated with Resveratrol] results in decreased expression of KCNN1 mRNA (PMID 23557933)
- [Plant Extracts co-treated with Resveratrol] results in decreased expression of KCNN2 mRNA (PMID 23557933)
- [Plant Extracts co-treated with Resveratrol] results in decreased expression of KCNQ1DN mRNA (PMID 23557933)
- [Plant Extracts co-treated with Resveratrol] results in decreased expression of KCNQ3 mRNA (PMID 23557933)
- [Plant Extracts co-treated with Resveratrol] results in decreased expression of KCNS1 mRNA (PMID 23557933)
- [Plant Extracts co-treated with Resveratrol] results in decreased expression of KCNT1 mRNA (PMID 23557933)
- [Plant Extracts co-treated with Resveratrol] results in decreased expression of KCNV2 mRNA (PMID 23557933)
- [Plant Extracts co-treated with Resveratrol] results in decreased expression of KCP mRNA (PMID 23557933)
- [Plant Extracts co-treated with Resveratrol] results in increased expression of KCTD10 mRNA (PMID 23557933)
- [Plant Extracts co-treated with Resveratrol] results in increased expression of KCTD5 mRNA (PMID 23557933)
- [Plant Extracts co-treated with Resveratrol] results in increased expression of KCTD9P2 mRNA (PMID 23557933)
- [Plant Extracts co-treated with Resveratrol] results in decreased expression of KDELR3 mRNA (PMID 23557933)
- [Plant Extracts co-treated with Resveratrol] results in decreased expression of KDF1 mRNA (PMID 23557933)
- [Plant Extracts co-treated with Resveratrol] results in increased expression of KDM1B mRNA (PMID 23557933)
- [Plant Extracts co-treated with Resveratrol] results in increased expression of KDM4C mRNA (PMID 23557933)
- [Coumestrol co-treated with Resveratrol] results in decreased expression of KDM5A mRNA (PMID 19167446)
- [Plant Extracts co-treated with Resveratrol] results in increased expression of KDM5A mRNA (PMID 23557933)
- [Coumestrol co-treated with Resveratrol] results in decreased expression of KDM5B mRNA (PMID 19167446)
- [Plant Extracts co-treated with Resveratrol] results in increased expression of KDM5B mRNA (PMID 23557933)
- [Plant Extracts co-treated with Resveratrol] results in increased expression of KDM5D mRNA (PMID 23557933)
- [Plant Extracts co-treated with Resveratrol] results in decreased expression of KDM6B mRNA (PMID 23557933)
- [Plant Extracts co-treated with Resveratrol] results in increased expression of KDM7A mRNA (PMID 23557933)
- [SU 1498 results in decreased activity of KDR protein] inhibits the reaction [Resveratrol results in increased secretion of MMP2 protein] (PMID 22314268)
- [SU 1498 results in decreased activity of KDR protein] inhibits the reaction [Resveratrol results in increased secretion of MMP9 protein] (PMID 22314268)
- [SU 1498 results in decreased activity of KDR protein] which results in decreased susceptibility to Resveratrol (PMID 22314268)
- [Resveratrol co-treated with Plant Extracts] inhibits the reaction [[Dietary Fats co-treated with Dietary Carbohydrates] results in increased expression of KEAP1 protein] (PMID 21289251)
- [Resveratrol co-treated with Polyphenols] inhibits the reaction [[Dietary Fats co-treated with Dietary Carbohydrates] results in increased expression of KEAP1 protein] (PMID 21289251)
- Resveratrol inhibits the reaction [NFE2L2 protein binds to KEAP1 protein] (PMID 16948474)
- Resveratrol inhibits the reaction [Particulate Matter affects the expression of KEAP1 protein] (PMID 29781141)
- Sirolimus inhibits the reaction [Resveratrol inhibits the reaction [Particulate Matter affects the expression of KEAP1 protein]] (PMID 29781141)
- [Plant Extracts co-treated with Resveratrol] results in decreased expression of KHDC3L mRNA (PMID 23557933)
- KHSRP protein promotes the reaction [Resveratrol results in decreased stability of NOS2 mRNA] (PMID 25352548)
- KHSRP protein promotes the reaction [Resveratrol results in decreased stability of TNF mRNA] (PMID 25352548)
- Resveratrol binds to and results in decreased phosphorylation of KHSRP protein (PMID 25352548)
- Resveratrol promotes the reaction [KHSRP protein binds to and results in decreased stability of NOS2 mRNA] (PMID 25352548)
- Resveratrol promotes the reaction [KHSRP protein binds to and results in decreased stability of TNF mRNA] (PMID 25352548)
- [Plant Extracts co-treated with Resveratrol] results in decreased expression of KIAA0087 mRNA (PMID 23557933)
- [Plant Extracts co-treated with Resveratrol] results in increased expression of KIAA0232 mRNA (PMID 23557933)
- [Plant Extracts co-treated with Resveratrol] results in increased expression of KIAA0753 mRNA (PMID 23557933)
- [Plant Extracts co-treated with Resveratrol] results in increased expression of KIAA1191 mRNA (PMID 23557933)
- [Plant Extracts co-treated with Resveratrol] results in increased expression of KIAA1328 mRNA (PMID 23557933)
- [Plant Extracts co-treated with Resveratrol] results in decreased expression of KIAA1549L mRNA (PMID 23557933)
- [Plant Extracts co-treated with Resveratrol] results in increased expression of KIAA1586 mRNA (PMID 23557933)
- [Plant Extracts co-treated with Resveratrol] results in decreased expression of KIAA1614 mRNA (PMID 23557933)
- [Plant Extracts co-treated with Resveratrol] results in increased expression of KIDINS220 mRNA (PMID 23557933)
- [Coumestrol co-treated with Resveratrol] results in increased expression of KIF11 mRNA (PMID 19167446)
- [Coumestrol co-treated with Resveratrol] results in increased expression of KIF14 mRNA (PMID 19167446)
- [Plant Extracts co-treated with Resveratrol] results in increased expression of KIF15 mRNA (PMID 23557933)
- [Coumestrol co-treated with Resveratrol] results in increased expression of KIF18A mRNA (PMID 19167446)
- [Plant Extracts co-treated with Resveratrol] results in decreased expression of KIF19 mRNA (PMID 23557933)
- [Coumestrol co-treated with Resveratrol] results in increased expression of KIF20A mRNA (PMID 19167446)
- [Plant Extracts co-treated with Resveratrol] results in increased expression of KIF20B mRNA (PMID 23557933)
- [Plant Extracts co-treated with Resveratrol] results in increased expression of KIF22 mRNA (PMID 23557933)
- [Plant Extracts co-treated with Resveratrol] results in decreased expression of KIF26A mRNA (PMID 23557933)
- [Coumestrol co-treated with Resveratrol] results in increased expression of KIF2C mRNA (PMID 19167446)
- [Plant Extracts co-treated with Resveratrol] results in increased expression of KIF5B mRNA (PMID 23557933)
- [Plant Extracts co-treated with Resveratrol] results in decreased expression of KIRREL1 mRNA (PMID 23557933)
- [Plant Extracts co-treated with Resveratrol] results in decreased expression of KIRREL3-AS3 mRNA (PMID 23557933)
- [Plant Extracts co-treated with Resveratrol] results in decreased expression of KISS1 mRNA (PMID 23557933)
- [Plant Extracts co-treated with Resveratrol] results in decreased expression of KISS1R mRNA (PMID 23557933)
- [Plant Extracts co-treated with Resveratrol] results in increased expression of KLC1 mRNA (PMID 23557933)
- [Plant Extracts co-treated with Resveratrol] results in decreased expression of KLF1 mRNA (PMID 23557933)
- [Plant Extracts co-treated with Resveratrol] results in decreased expression of KLF14 mRNA (PMID 23557933)
- [Plant Extracts co-treated with Resveratrol] results in decreased expression of KLF16 mRNA (PMID 23557933)
- [Plant Extracts co-treated with Resveratrol] results in decreased expression of KLF17 mRNA (PMID 23557933)
- KLF2 protein promotes the reaction [Resveratrol results in increased expression of NOS3 mRNA] (PMID 19815564)
- KLF2 protein promotes the reaction [Resveratrol results in increased expression of NPPC mRNA] (PMID 19815564)
- KLF2 protein promotes the reaction [Resveratrol results in increased expression of THBD mRNA] (PMID 19815564)
- MAP2K5 protein promotes the reaction [Resveratrol results in increased expression of KLF2 mRNA] (PMID 19815564)
- Resveratrol promotes the reaction [KLF2 protein binds to SOD2 promoter] (PMID 26443543)
- SIRT1 protein promotes the reaction [Resveratrol results in increased expression of KLF2 mRNA] (PMID 19815564)
- sirtinol inhibits the reaction [Resveratrol results in increased expression of KLF2 mRNA] (PMID 19815564)
- [Lipopolysaccharides co-treated with Resveratrol] results in decreased expression of KLF5 mRNA (PMID 26667767)
- [Coumestrol co-treated with Resveratrol] results in decreased expression of KLF9 mRNA (PMID 19167446)
- [Plant Extracts co-treated with Resveratrol] results in increased expression of KLHDC1 mRNA (PMID 23557933)
- [Plant Extracts co-treated with Resveratrol] results in increased expression of KLHDC10 mRNA (PMID 23557933)
- [Plant Extracts co-treated with Resveratrol] results in increased expression of KLHDC2 mRNA (PMID 23557933)
- [Plant Extracts co-treated with Resveratrol] results in increased expression of KLHDC3 mRNA (PMID 23557933)
- [Plant Extracts co-treated with Resveratrol] results in decreased expression of KLHDC7A mRNA (PMID 23557933)
- [Plant Extracts co-treated with Resveratrol] results in decreased expression of KLHDC7B mRNA (PMID 23557933)
- [Plant Extracts co-treated with Resveratrol] results in decreased expression of KLHDC8A mRNA (PMID 23557933)
- [Plant Extracts co-treated with Resveratrol] results in increased expression of KLHL12 mRNA (PMID 23557933)
- [Plant Extracts co-treated with Resveratrol] results in decreased expression of KLHL17 mRNA (PMID 23557933)
- [Plant Extracts co-treated with Resveratrol] results in increased expression of KLHL18 mRNA (PMID 23557933)
- [Plant Extracts co-treated with Resveratrol] results in increased expression of KLHL20 mRNA (PMID 23557933)
- [Plant Extracts co-treated with Resveratrol] results in increased expression of KLHL24 mRNA (PMID 23557933)
- [Plant Extracts co-treated with Resveratrol] results in decreased expression of KLHL25 mRNA (PMID 23557933)
- [Plant Extracts co-treated with Resveratrol] results in decreased expression of KLHL33 mRNA (PMID 23557933)
- [Plant Extracts co-treated with Resveratrol] results in decreased expression of KLHL35 mRNA (PMID 23557933)
- [Plant Extracts co-treated with Resveratrol] results in increased expression of KLHL5 mRNA (PMID 23557933)
- [Plant Extracts co-treated with Resveratrol] results in increased expression of KLHL7 mRNA (PMID 23557933)
- [Plant Extracts co-treated with Resveratrol] results in increased expression of KLHL8 mRNA (PMID 23557933)
- [Plant Extracts co-treated with Resveratrol] results in decreased expression of KLK1 mRNA (PMID 23557933)
- [Plant Extracts co-treated with Resveratrol] results in decreased expression of KLK15 mRNA (PMID 23557933)
- Resveratrol inhibits the reaction [mibolerone results in increased expression of KLK2 protein] (PMID 10606230)
- [Plant Extracts co-treated with Resveratrol] results in decreased expression of KLK3 mRNA (PMID 23557933)
- Resveratrol inhibits the reaction [Estradiol results in increased expression of KLK3 mRNA] (PMID 18586690)
- Resveratrol inhibits the reaction [Estradiol results in increased expression of KLK3 protein] (PMID 18586690)
- Resveratrol inhibits the reaction [Metribolone results in increased expression of KLK3 mRNA] (PMID 18586690)
- Resveratrol inhibits the reaction [Metribolone results in increased expression of KLK3 protein] (PMID 18586690)
- Resveratrol inhibits the reaction [mibolerone results in increased expression of KLK3 mRNA] (PMID 10606230)
- Resveratrol inhibits the reaction [mibolerone results in increased expression of KLK3 protein] (PMID 10606230)
- Resveratrol results in decreased expression of and results in decreased secretion of KLK3 protein (PMID 10769659)
- [Plant Extracts co-treated with Resveratrol] results in decreased expression of KLK6 mRNA (PMID 23557933)
- [Coumestrol co-treated with Resveratrol] results in decreased expression of KLRG2 mRNA (PMID 19167446)
- [Plant Extracts co-treated with Resveratrol] results in increased expression of KMT5B mRNA (PMID 23557933)
- [Plant Extracts co-treated with Resveratrol] results in decreased expression of KNCN mRNA (PMID 23557933)
- [Coumestrol co-treated with Resveratrol] results in increased expression of KNL1 mRNA (PMID 19167446)
- [Plant Extracts co-treated with Resveratrol] results in increased expression of KNOP1 mRNA (PMID 23557933)
- [Coumestrol co-treated with Resveratrol] results in increased expression of KNSTRN mRNA (PMID 19167446)
- [Coumestrol co-treated with Resveratrol] results in increased expression of KNTC1 mRNA (PMID 19167446)
- [Plant Extracts co-treated with Resveratrol] results in increased expression of KNTC1 mRNA (PMID 23557933)
- [Plant Extracts co-treated with Resveratrol] results in decreased expression of KPLCE mRNA (PMID 23557933)
- [Plant Extracts co-treated with Resveratrol] results in increased expression of KPNA1 mRNA (PMID 23557933)
- [Plant Extracts co-treated with Resveratrol] results in increased expression of KPNA5 mRNA (PMID 23557933)
- [Plant Extracts co-treated with Resveratrol] results in increased expression of KPNB1 mRNA (PMID 23557933)
- [Plant Extracts co-treated with Resveratrol] results in increased expression of KRAS mRNA (PMID 23557933)
- [Plant Extracts co-treated with Resveratrol] results in decreased expression of KREMEN2 mRNA (PMID 23557933)
- [Plant Extracts co-treated with Resveratrol] results in increased expression of KRIT1 mRNA (PMID 23557933)
- [Plant Extracts co-treated with Resveratrol] results in decreased expression of KRT14 mRNA (PMID 23557933)
- [Plant Extracts co-treated with Resveratrol] results in decreased expression of KRT16 mRNA (PMID 23557933)
- [Plant Extracts co-treated with Resveratrol] results in decreased expression of KRT32 mRNA (PMID 23557933)
- [Plant Extracts co-treated with Resveratrol] results in decreased expression of KRT33A mRNA (PMID 23557933)
- [Plant Extracts co-treated with Resveratrol] results in decreased expression of KRT36 mRNA (PMID 23557933)
- [Plant Extracts co-treated with Resveratrol] results in decreased expression of KRT71 mRNA (PMID 23557933)
- [Plant Extracts co-treated with Resveratrol] results in decreased expression of KRT75 mRNA (PMID 23557933)
- [Plant Extracts co-treated with Resveratrol] results in decreased expression of KRT83 mRNA (PMID 23557933)
